Organism: Homo sapiens
Source: DisGeNet, disease

Members (2):
1. ADCY5, NKX2-1

Category: Chorea, Benign Familial